Reaction: 2 S-adenosyl-L-homocysteine + N,N-dimethyl-L-alaniniumyl group = 2 S-adenosyl-L-methionine + an N-terminal L-alanine-[cypemycin]
Not balanced or not checked.
Compounds:
- S-adenosyl-L-homocysteine (MNXM1102167; chebi:57856), C14H20N6O5S, charge 0, SMILES NC1=NC=NC2=C1N=CN2[C@@H]1O[C@H](CSCC[C@H]([NH3+])C(=O)[O-])[C@@H](O)[C@H]1O
- N,N-dimethyl-L-alaniniumyl group (MNXM147166; chebi:76915), C5H11NO*, charge 1, SMILES [*]C(=O)[C@H](C)[NH+](C)C
- S-adenosyl-L-methionine (MNXM1363767; chebi:59789), C15H23N6O5S, charge 1, SMILES C[S+](CC[C@H]([NH3+])C(=O)[O-])C[C@H]1O[C@@H](N2C=NC3=C2N=CN=C3N)[C@H](O)[C@@H]1O
- an N-terminal L-alanine-[cypemycin] (MNXM148919; metacycM:Cypemycin-N-terminal-L-alanine), C3H7NO*, charge 1, SMILES [*]C(=O)[C@H](C)[NH3+]

The same reaction in each source database:
- MetaCyc: 2 S-adenosyl-L-methionine + an N-terminal L-alanine-[cypemycin] => 2 S-adenosyl-L-homocysteine + an N-terminal N,N-dimethyl-L-alanine-[cypemycin] + 2 H+

Names: cypemycin N-terminal methyltransferase
EC numbers: 2.1.1.301 (cypemycin N-terminal methyltransferase)
Source identifiers: MetaCyc RXN-15243
MetaNetX MNXR119236
